1-chloronaphthalene
Homo sapiens, Comparative Toxicogenomics Database, MeSH C031337

1-chloronaphthalene results in decreased activity of protein:
- CYP1A2 (PMID 15916432)
